Pathway figure: Simplified model of the molecular evolution of each colorectal cancer subtype
Paper: Serrated Colorectal Cancer: The Road Less Travelled?. Yuki Nakanishi, et al. Trends Cancer. ;5(11):742-754. PMC6894428, F3
Possible Homo sapiens genes, matched automatically to the figure's text: CDX2, APC, BRAF, KRAS, MLH1
Possible Mus musculus genes, matched automatically to the figure's text: Cdx2, Apc, Braf, Kras, Mlh1, Caf

Caption: Pathways depicted are based largely on evidence from mouse models. The conventional pathway is initiated by inactivation of the tumor suppressor APC in normal colonic epithelium which results in the formation of conventional-type adenoma, further followed by the additional sequential mutations of oncogenes or tumor suppressor genes to progress to adenocarcinoma (adenoma-carcinoma sequence). This type of CRCs generally displays chromosomal instability (CIN) with immune cold tumor microenvironment (TME). Oncogenic mutation in BRAF (less frequently in KRAS) leads to the development of serrated precursors such as microvesicular HPs and SSA/Ps. Hypermethylation in the CpG island promoter regions (CpG island methylation phenotype; CIMP) of tumor suppressor genes such as p16INK4a results in the silencing of these genes and allow a complete malignant transformation of these serrated lesions (classical serrated pathway). Epigenetic silencing of MLH1 in these tumor cells leads to the development of MSI-H CRCs with enhanced tumor mutational burden, which invokes a strong immune response in TME. Simultaneous loss of both PKCλ/ι and PKCζ results in the rapid development of serrated benign to invasive carcinoma lesions. These tumors display the highly activated mesenchyme and EMT/CAF signatures accompanied by a highly immunosuppressive TME. Loss of CDX2 in combination with alteration in other tumor suppressors (such as APC), also display the mesenchymal/stromal tumor phenotype. The loss of aPKCs or the hyperproduction of TGFβ in the TME has been proposed to skew the serrated precursors from the classical to the mesenchymal subtype.
